A drug

Properties:
- Formula: C27H29NO11. HCl
- Exact mass: 579.1507
- Mol weight: 579.98

Efficacy:
- Antineoplastic, Topoisomerase II inhibitor

Diseases:
- Breast cancer

Targets:
- TOP2

Class:
- Antineoplastic
- DG01682  Anthracycline antineoplastic
- DG01529  Topoisomerase inhibitor
- DG01527  Topoisomerase II inhibitor

The drug described above: Epirubicin hydrochloride (JP19/USP)
KEGG drug D02214
Also called: EPI; Ellence (TN)

Classification:
- Anatomical Therapeutic Chemical (ATC) classification > L ANTINEOPLASTIC AND IMMUNOMODULATING AGENTS > L01 ANTINEOPLASTIC AGENTS > L01D CYTOTOXIC ANTIBIOTICS AND RELATED SUBSTANCES > L01DB Anthracyclines and related substances > L01DB03 Epirubicin
- USP drug classification > Antineoplastics > Molecular Target Inhibitors > Topoisomerase Inhibitors > Epirubicin
- Therapeutic category of drugs in Japan > 4  Agents affecting cellular function > 42  Antineoplastics > 423  Antibiotics > 4235  Anthracycline antibiotics
- Drug groups > Antineoplastic > DG01682  Anthracycline antineoplastic > DG00698  Epirubicin
- Drug groups > Antineoplastic > DG01529  Topoisomerase inhibitor > DG01527  Topoisomerase II inhibitor > DG00698  Epirubicin
- Target-based classification of drugs > Enzymes > Isomerases (EC5) > DNA topoisomerase > TOP2
- Drugs listed in the Japanese Pharmacopoeia > Chemicals
- New drug approvals in the USA [br08319.html] > New molecular entities and new therapeutic biological products
- New drug approvals in the USA, Europe and Japan [br08328.html] > Approval dates by FDA, EMA and PMDA

Comment:
- Therapeutic category: 4235
- ATC code: L01DB03
- Chemical structure group: DG00698
- Product (DG00698): D02214<JP/US>

Cross-references:
- CAS: 56390-09-1
- PubChem: 7849274
- ChEBI: 232543
- LigandBox: D02214
- J-GLOBAL: J300.120B
